hyperforin and adhyperforin biosynthesis

Organisms with evidence: Hypericum perforatum, Hypericum calycinum
Source: PlantCyc 17.0

Steps:
1. 3-methylbutanoyl-CoA + malonyl-CoA + H+ => phlorisovalerophenone + CO2 + coenzyme A (EC 2.3.1.156; 2.3.1.156-RXN)
   enzyme: isovaleryl-CoA synthase [Hypericum calycinum], gene not recorded; located in cytoplasm; evidence: PMID 15652570. Note: Isobutyrophenone synthase enzyme activity was detected in Cell free extracts from H.calycinum cell cultures incubated with isobutyryl-CoA and malonyl-CoA resulted in the formation of phlorisobutyrophenone. The enzymatic product was identified by HPLC and GC-MS. This enzyme catalyzes the skeleton of hyperforin by a condenzation reaction of one molecule of isobutyryl-CoA with 3 molecules of malonyl-CoA to the product phlorisobutyrophenone.
   enzyme: phlorisovalerophenone synthase [Humulus lupulus], encoded by CHS; evidence: PMID 15170123. Note: The Humulus lupulus gene CHS_H1 was isolated from the cone of hop plants. The gene was heterologously expressed in E. coli. In the presence of p-coumaryl-CoA, the enzyme produced 4-coumaroyltriacetate lactone, bis-noryangonin and (2S)-naringenin (which is reported to be produced both spontaneously or via enzymatic conversion [PMID 15170123]). When isovaleryl-CoA is used as start substrate instead of p-coumaryl-CoA, CHS_H1 was shown to produce not only phlorisovalerophenone but also 6-isobutyl-4-hydroxy-2-pyrone, and 6-(4-methyl-2-oxopentyl)-4-hydroxy-2-pyrone. It is important to note however that, although substantial amounts of 6-isobutyl-4-hydroxy-2-pyrone have been detected in the in vitro experiments, this existence of this compound in the hop cone or beer has not been reported, thereby raising the question as to whether it might be an experimental artifact.
   enzyme: phlorisovalerophenone synthase [Humulus lupulus], gene not recorded; evidence: PMID 10336650, 11272819, 15170123. Note: An enzyme was isolated from the glands of hop (Humulus lupulus) inflorescences and cones. This enzyme was purified to homogeneity and shown to catalyze the formation of phlorisovalerophenone and phlorisobutyrophenone from the condensation of malonyl-CoA with isovaleryl-CoA and isobutyryl-CoA, respectively. Although the enzyme can use both substrates as starter molecules, it does show a preference for isovaleryl-CoA. A more recent study also showed that the condensation of malonyl-CoA with isovaleryl-CoA also led to the formation of 6-isobutyl-4-hydroxy-2-pyrone, and 6-(4-methyl-2-oxopentyl)-4-hydroxy-2-pyrone. Additionally, when p-coumaryl-CoA is used as start substrate instead of isovaleryl-CoA, the enzyme was also shown to produce 4-coumaroyltriacetate lactone. Although the initial study describing the enzyme did provide a partial protein sequence, it is only in a later study that the gene encoding the enzyme was isolated. The enzyme appears to be formed of a homodimer.
2. phlorisovalerophenone + prenyl pyrophosphate => 4-prenylphlorisovalerophenone + pyrophosphate (EC 2.5.1.136; RXN-7811)
   enzyme: phlorisovalerophenone dimethylallyltransferase [Hypericum perforatum], gene not recorded; activated by Fe2+; evidence: PMID 15649510. Note: Prenyltransferase activty was detected in cell cultures of Hypericum calycinum, this enzyme is the one that catalyzes the first prenylation step in hyperforin biosynthesis. The enzyme is soluble and dependent on divalent cation, particularly Fe2+. DMAPP was the preferred prenyl donor and the acceptor being phlorisobutyrophenone, the formation of hyperforins was preceded by increase in dimethylallyltransferase activtity and the specific acivity maximum being 3.6 ukat/ks of protein.
   enzyme: prenyltransferase [Humulus lupulus], encoded by PT1L. Note: Using protein extracts from Humulus lupulus flowers and cones, the sequential prenylation of phlorisobutanophenone was demonstrated. This compound is first prenylation to form 4-prenylphlorisobutyrophenone which is further prenylated to produce deoxycohumulone. To this day, it remains uncertain whether the two sequential prenylation reactions are catalyzed by a single or two different prenyltransferases. Interestingly, compared to other prenyltransferases, hop prenyltransferases are soluble rather than microsomal. Using protein extracts from Humulus lupulus flowers and cones, the sequential prenylation of phlorisovalerophenone was demonstrated. This compound is first prenylation to form 4-prenylphlorisovalerophenone which is further prenylated to produce deoxyhumulone. To this day, it remains uncertain whether the two sequential prenylation reactions are catalyzed by a single or two different prenyltransferases. Interestingly, compared to other prenyltransferases, hop prenyltransferases are soluble rather than microsomal.
3. 4-prenylphlorisovalerophenone + prenyl pyrophosphate => deoxyhumulone + pyrophosphate (EC 2.5.1.137; RXN-7810)
   enzyme: prenyltransferase [Humulus lupulus], encoded by PT2. Note: Using protein extracts from Humulus lupulus flowers and cones, the sequential prenylation of phlorisovalerophenone was demonstrated. This compound is first prenylation to form 4-prenylphlorisovalerophenone which is further prenylated to produce deoxyhumulone. To this day, it remains uncertain whether the two sequential prenylation reactions are catalyzed by a single or two different prenyltransferases. Interestingly, compared to other prenyltransferases, hop prenyltransferases are soluble rather than microsomal. Using protein extracts from Humulus lupulus flowers and cones, the sequential prenylation of phlorisobutanophenone was demonstrated. This compound is first prenylation to form 4-prenylphlorisobutyrophenone which is further prenylated to produce deoxycohumulone. To this day, it remains uncertain whether the two sequential prenylation reactions are catalyzed by a single or two different prenyltransferases. Interestingly, compared to other prenyltransferases, hop prenyltransferases are soluble rather than microsomal.
4. deoxyhumulone + geranyl pyrophosphate + prenyl pyrophosphate + H+ => adhyperforin + pyrophosphate (RXN-13549)
   no enzyme is linked to this step in the database
5. H+ + malonyl-CoA + isobutanoyl-CoA => phlorisobutanophenone + CO2 + coenzyme A (EC 2.3.1.156; RXN-7805)
   enzyme: isobutyrophenone synthase [Hypericum calycinum], gene not recorded; located in cytoplasm; evidence: PMID 15652570. Note: Isobutyrophenone synthase enzyme activity was detected in Cell free extracts from H.calycinum cell cultures incubated with isobutyryl-CoA and malonyl-CoA resulted in the formation of phlorisobutyrophenone. The enzymatic product was identified by HPLC and GC-MS. This enzyme catalyzes the skeleton of hyperforin by a condenzation reaction of one molecule of isobutyryl-CoA with 3 molecules of malonyl-CoA to the product phlorisobutyrophenone.
   enzyme: phlorisobutyrophenone synthase [Humulus lupulus], gene not recorded; evidence: PMID 10336650, 11272819, 15170123. Note: An enzyme was isolated from the glands of hop (Humulus lupulus) inflorescences and cones. This enzyme was purified to homogeneity and shown to catalyze the formation of phlorisovalerophenone and phlorisobutyrophenone from the condensation of malonyl-CoA with isovaleryl-CoA and isobutyryl-CoA, respectively. Although the enzyme can use both substrates as starter molecules, it does show a preference for isovaleryl-CoA. A more recent study also showed that the condensation of malonyl-CoA with isovaleryl-CoA also led to the formation of 6-isobutyl-4-hydroxy-2-pyrone, and 6-(4-methyl-2-oxopentyl)-4-hydroxy-2-pyrone. Additionally, when p-coumaryl-CoA is used as start substrate instead of isovaleryl-CoA, the enzyme was also shown to produce 4-coumaroyltriacetate lactone. Although the initial study describing the enzyme did provide a partial protein sequence, it is only in a later study that the gene encoding the enzyme was isolated. The enzyme appears to be formed of a homodimer.
6. phlorisobutanophenone + prenyl pyrophosphate => 4-prenylphlorisobutyrophenone + pyrophosphate (EC 2.5.1.136; RXN-7812)
   enzyme: phlorisobutyrophenone dimethylallyltransferase [Hypericum perforatum], gene not recorded; activated by Fe2+; evidence: PMID 15649510. Note: Prenyltransferase activty was detected in cell cultures of Hypericum calycinum, this enzyme is the one that catalyzes the first prenylation step in hyperforin biosynthesis. The enzyme is soluble and dependent on divalent cation, particularly Fe2+. DMAPP was the preferred prenyl donor and the acceptor being phlorisobutyrophenone, the formation of hyperforins was preceded by increase in dimethylallyltransferase activtity and the specific acivity maximum being 3.6 ukat/ks of protein.
   enzyme: prenyltransferase [Humulus lupulus], encoded by PT1L. Note: Using protein extracts from Humulus lupulus flowers and cones, the sequential prenylation of phlorisobutanophenone was demonstrated. This compound is first prenylation to form 4-prenylphlorisobutyrophenone which is further prenylated to produce deoxycohumulone. To this day, it remains uncertain whether the two sequential prenylation reactions are catalyzed by a single or two different prenyltransferases. Interestingly, compared to other prenyltransferases, hop prenyltransferases are soluble rather than microsomal. Using protein extracts from Humulus lupulus flowers and cones, the sequential prenylation of phlorisovalerophenone was demonstrated. This compound is first prenylation to form 4-prenylphlorisovalerophenone which is further prenylated to produce deoxyhumulone. To this day, it remains uncertain whether the two sequential prenylation reactions are catalyzed by a single or two different prenyltransferases. Interestingly, compared to other prenyltransferases, hop prenyltransferases are soluble rather than microsomal.
7. 4-prenylphlorisobutyrophenone + prenyl pyrophosphate => deoxycohumulone + pyrophosphate (EC 2.5.1.137; RXN-7813)
   enzyme: prenyltransferase [Humulus lupulus], encoded by PT2. Note: Using protein extracts from Humulus lupulus flowers and cones, the sequential prenylation of phlorisovalerophenone was demonstrated. This compound is first prenylation to form 4-prenylphlorisovalerophenone which is further prenylated to produce deoxyhumulone. To this day, it remains uncertain whether the two sequential prenylation reactions are catalyzed by a single or two different prenyltransferases. Interestingly, compared to other prenyltransferases, hop prenyltransferases are soluble rather than microsomal. Using protein extracts from Humulus lupulus flowers and cones, the sequential prenylation of phlorisobutanophenone was demonstrated. This compound is first prenylation to form 4-prenylphlorisobutyrophenone which is further prenylated to produce deoxycohumulone. To this day, it remains uncertain whether the two sequential prenylation reactions are catalyzed by a single or two different prenyltransferases. Interestingly, compared to other prenyltransferases, hop prenyltransferases are soluble rather than microsomal.
8. deoxycohumulone + prenyl pyrophosphate + geranyl pyrophosphate + H+ => hyperforin + pyrophosphate (RXN-9135)
   no enzyme is linked to this step in the database

Genes (3): CHS, PT1L, PT2

Identifier: PWY-5808
Pathway class: Terpenophenolic Biosynthesis
References: PMID 16973193, 15649510

Summary:
Powerful antidepressant activity and other pharmocological properties are displayed by compounds from Hypericum perforatum (St. John's wort). Previously it was thought it was hypericin that was responsibile for this actvity but it has been confirmed that it is the hyperforin component of hypericum extract that bestows this activity. Hyperforin is a bicyclic polyprenylated acylphloroglucinol derivative [PMID 16973193]. It is a mixture of inter converting tautomers, it is very unstable when exposed to light and oxygen. The biosynthesis of hyperforin is poorly understood. Enzymatic formation of the hyperforin skeleton is brought about by a polyketide synthase called isobutyrophenone synthase from substrate isobutyryl-CoA and 3 molecules of malonyl-CoA [PMID 15649510]. The five isoprenoid moieties are derived via the non-mevalonate pathway. Electrophilic substitution of the unsubstituted hyperforin nucleus involves 2 DMAPP units and one GPP molecule, the ring closure is carried out by a third DMAPP. The sequence of these steps are yet to be characterized. This compound mainly accumulates in the pistils and fruits and probably serves as a defense agent.
